A biochemical reaction

[Equation]
UDP-alpha-D-galactose + 1,2-Diacyl-3-alpha-D-glucosyl-sn-glycerol <=> UDP + Galactosylglucosyldiacylglycerol

[Compounds]
  UDP (C00015, C9H14N2O12P2)
  UDP-alpha-D-galactose (C00052, C15H24N2O17P2)
  1,2-Diacyl-3-alpha-D-glucosyl-sn-glycerol (C06364, C11H16O10R2)
  Galactosylglucosyldiacylglycerol (C20906, C17H26O15R2)

[Substrate-product pairs]
  UDP / UDP-alpha-D-galactose (RC00005)
  1,2-Diacyl-3-alpha-D-glucosyl-sn-glycerol / Galactosylglucosyldiacylglycerol (RC00049)

This reaction is UDP-galactose:1,2-diacyl-3-O-(alpha-D-glucopyranosyl)-sn-glycerol (1->2) galactosyltransferase.
KEGG reaction R10865

[Enzymes]
  (EC 2.4.1.-)

[Orthologs]
  1,2-diacylglycerol-3-alpha-glucose alpha-1,2-galactosyltransferase (cpoA, K13678)

[Comment]
  Same as: R12903

[Cross-references]
  RHEA: 52699
